SynGO synapse annotation of Eps-15
Organism: Drosophila melanogaster
Type: Gene Ontology causal activity model
Rationale: In figure 2 the authors use antibodies to demonstrate that Eps15 is enriched in the neuromuscular junction by both confocal and EM. As noted by Pim, the authors point out: 1. "..Collectively, we conclude that Eps15 is widely expressed but is enriched in the neuropil and in the presynaptic compartment of the NMJ." 2. "...reveals that Eps15 is associated with vesicles in the lumen of boutons..." 3. "...Interestingly, a subset of Eps15 is localized to the rim of invaginating vesicles or pits at the plasma membrane in stimulated shibirets1 mutant boutons.... Experimental description: from the abstract, "We generated Drosophila eps15-null mutants..."
Gene products: Eps-15

Annotated activities:
1. activity of Eps-15 [confocal microscopy, electron microscopy, immunodetection assay: PMID 17620409]
   occurs in: extrinsic component of presynaptic endocytic zone membrane (part of neuromuscular junction) [PMID 17620409]